EC 3.1.8.2: diisopropyl-fluorophosphatase (BRENDA) (part 2 of 4)
Reaction: diisopropyl fluorophosphate + H2O = Diisopropyl phosphate + fluoride

Wang, S.H.; Zhi, Q.W.; Sun, M.J. Dual activities of human prolidase (2006), Toxicol. In Vitro, 20, 71-77.
Organisms: Homo sapiens
Protein: bifunctional enzyme exhibiting additionally prolidase activity, E.C. 3.4.13.9
Substrates and products: additional substrate: dipeptide Gly-Pro, prolidase activity of enzyme; soman + H2O -> ?
Localisation: extracellular
Post-translational modification: glycoprotein (N-glycosylation at amino acids 13 and 171)
Subunits: x * 73000, SDS-PAGE
Molecular weight: 73000 Da (x * 73000, SDS-PAGE)
Cloning: expression in Pichia pastoris
Application: degradation (use of enzyme for decomposition of soman in vitro)

Blum, M.M.; Koglin, A.; Rueterjans, H.; Schoenborn, B.; Langan, P.; Chen, J.C. Preliminary time-of-flight neutron diffraction study on diisopropyl fluorophosphatase (DFPase) from Loligo vulgaris (2007), Acta Crystallogr. Sect. F, 63, 42-45.
Organisms: Loligo vulgaris
Crystal structure: at 2.2 A resolution, after exchange of available H atoms by using D2O. Collection of time-of-flight wavelength-resolved Laue images

Blum, M.M.; Loehr, F.; Richardt, A.; Rueterjans, H.; Chen, J.C. Binding of a designed substrate analogue to diisopropyl fluorophosphatase: implications for the phosphotriesterase mechanism (2006), J. Am. Chem. Soc., 128, 12750-12757.
Organisms: Loligo vulgaris
Protein: Q7SIG4
Reaction and mechanism: diisopropyl fluorophosphate + H2O = diisopropyl phosphate + fluoride (calcium coordinating residue D229, in concert with direct substrate activation by the metal ion, renders the phosphorus atom of the substrate susceptible for attack of water, through generation of a phosphoenzyme intermediate)
Substrates and products: diisopropyl fluorophosphate + H2O -> diisopropyl phosphate + fluoride
Inhibitors (-): O,O-dicyclopentylphosphoroamidate (crystallization data, phosphoryl oxygen of inhibitor is directly coordinated to the catalytic calcium ion)
Ki: 0.125 mM for O,O-dicyclopentylphosphoroamidate (wild-type, pH 7.5, 25°C, in nitrogen atmosphere)
KM: 2.72 mM for diisopropyl fluorophosphate (wild-type, pH 7.5, 25°C, in nitrogen atmosphere); 23.36 mM for diisopropyl fluorophosphate (wild-type, presence of 1 mM O,O-dicyclopentylphosphoroamidate, pH 7.5, 25°C, in nitrogen atmosphere); 65.45 mM for diisopropyl fluorophosphate (wild-type, presence of 3 mM O,O-dicyclopentylphosphoroamidate, pH 7.5, 25°C, in nitrogen atmosphere)
kcat: 2091 s-1 for diisopropyl fluorophosphate (wild-type, presence of 3 mM O,O-dicyclopentylphosphoroamidate, pH 7.5, 25°C, in nitrogen atmosphere); 2107 s-1 for diisopropyl fluorophosphate (wild-type, pH 7.5, 25°C, in nitrogen atmosphere); 2111 s-1 for diisopropyl fluorophosphate (wild-type, presence of 1 mM O,O-dicyclopentylphosphoroamidate, pH 7.5, 25°C, in nitrogen atmosphere)
Variants: D229N/N120D (catalytically inactive, no change in the calcium coordinating environment); D229N/N175D (catalytically inactive, no change in the calcium coordinating environment); E21Q/N120D (catalytically inactive); E21Q/N175D (catalytically inactive)
Crystal structure: in complex with inhibitor O,O-dicyclopentylphosphoroamidate. Phosphoryl oxygen of inhibitor is directly coordinated to the catalytic calcium ion

Gaeb, J.; Melzer, M.; Kehe, K.; Richardt, A.; Blum, M.M. Quantification of hydrolysis of toxic organophosphates and organophosphonates by diisopropyl fluorophosphatase from Loligo vulgaris by in situ Fourier transform infrared spectroscopy (2009), Anal. Biochem., 385, 187-193.
Organisms: Loligo vulgaris
Substrates and products: cyclosarin + H2O -> ?; diisopropyl fluorophosphate + H2O -> diisopropyl phosphate + fluoride; sarin + H2O -> ?; soman + H2O -> ?; tabun + H2O -> ?
Cloning: expressed in Escherichia coli BL21 cells
Purification: Ni-NTA column chromatography and Q Sepharose column chromatography
Names used: DFPase; diisopropyl fluorophosphatase

Blum, M.M.; Mustyakimov, M.; Rueterjans, H.; Kehe, K.; Schoenborn, B.P.; Langan, P.; Chen, J.C. Rapid determination of hydrogen positions and protonation states of diisopropyl fluorophosphatase by joint neutron and X-ray diffraction refinement (2009), Proc. Natl. Acad. Sci. USA, 106, 713-718.
Organisms: Loligo vulgaris
Protein: Q7SIG4
Substrates and products: 1,2,2-trimethylpropyl methylphosphonofluoridoate + H2O -> 1,2,2-trimethylpropyl methylphosphonate + fluoride + H+; 1-methylethyl methylphosphonofluoridoate + H2O -> 1-methylethyl methylphosphonate + fluoride + H+; cyclohexyl methylphosphonofluoridoate + H2O -> cyclohexyl methylphosphonate + fluoride + H+; cyclosarin + H2O -> ?; diisopropyl fluorophosphate + H2O -> diisopropyl phosphate + fluoride; ethyl dimethylamidocyanophosphate + H2O -> ethyl hydrogen dimethylphosphoramidate + HCN; sarin + H2O -> ?; soman + H2O -> ?; tabun + H2O -> ?
Metals and ions: Ca2+ (dependent on)
Crystal structure: hanging drop vapour diffusion method
Names used: DFPase; diisopropyl fluorophosphatase

Blum, M.M.; Tomanicek, S.J.; John, H.; Hanson, B.L.; Rueterjans, H.; Schoenborn, B.P.; Langan, P.; Chen, J.C. X-ray structure of perdeuterated diisopropyl fluorophosphatase (DFPase): perdeuteration of proteins for neutron diffraction (2010), Acta Crystallogr. Sect. F, 66, 379-385.
Organisms: Loligo vulgaris
Protein: Q7SIG4
Natural substrates and products: diisopropyl fluorophosphate + H2O -> diisopropyl phosphate + fluoride
Substrates and products: cyclosarin + H2O -> ?; sarin + H2O -> ?; soman + H2O -> ?
Metals and ions: Ca2+ (dependent on)
Crystal structure: vapor diffusion method, using 11% (w/v) PEG 6K, MES pH 6.5
Names used: DFPase

Gaeb, J.; Melzer, M.; Kehe, K.; Wellert, S.; Hellweg, T.; Blum, M.M. Monitoring the hydrolysis of toxic organophosphonate nerve agents in aqueous buffer and in bicontinuous microemulsions by use of diisopropyl fluorophosphatase (DFPase) with 1H-31P HSQC NMR spectroscopy (2010), Anal. Bioanal. Chem., 396, 1213-1221.
Organisms: Loligo vulgaris
Natural substrates and products: diisopropyl fluorophosphate + H2O -> diisopropyl phosphate + fluoride
Substrates and products: cyclosarin + H2O -> ?; sarin + H2O -> ?; soman + H2O -> ?; tabun + H2O -> ?
Cloning: expressed in Escherichia coli BL21 cells
Purification: Ni-NTA column chromatography and Q-Sepharose column chromatography
Names used: DFPase; diisopropyl fluorophosphatase

Choi, M.S.; Saxena, A.; Chilukuri, N. A strategy for the production of soluble human senescence marker protein-30 in Escherichia coli (2010), Biochem. Biophys. Res. Commun., 393, 509-513.
Organisms: Homo sapiens
Substrates and products: diisopropyl fluorophosphate + H2O -> diisopropyl phosphate + fluoride
Expression: up-regulated (the coexpression of recombinant human SMP30 with GroES/GroEL/Tf at 15°C, combined with the addition of a membrane fluidizer, increases osmolytes, and a two-step expression results in the highest enhancement of solubility and DFPase activity)
Source tissue: liver
Cloning: expressed in Escherichia coli DH5alpha cells
Names used: DFPase; diisopropyl fluorophosphatase; senescence marker protein-30; SMP30

Blum, M.M.; Chen, J.C. Structural characterization of the catalytic calcium-binding site in diisopropyl fluorophosphatase (DFPase)-Comparison with related beta-propeller enzymes (2010), Chem. Biol. Interact., 187, 373-379.
Organisms: Loligo vulgaris
Protein: Q7SIG4
Substrates and products: diisopropyl fluorophosphate + H2O -> diisopropyl phosphate + fluoride
Metals and ions: Ca2+ (required for activity, the wild type enzyme contains two Ca2+ ions)
Variants: D121E (the mutant displays 87% activity compared to the wild type enzyme); D229N (enzymatically inactive); E21Q/N120D/N175D/D229N (the mutations lead to a loss of calcium binding and enzymatic activity); N120D/N175D/D229N (the mutations lead to a loss of calcium binding and enzymatic activity)
Crystal structure: mutant enzymes N120D/N175D/D229N, E21QN120D/N175D/D229N, and D121E are crystallized by hanging drop vapor diffusion method, using 0.1 M MES buffer pH 6.5, 14-20% (w/v) PEG 3350
Cloning: expressed in Escherichia coli BL21(DE3) cells
Purification: Ni-NTA column chromatography and Q-Sepharose column chromatography
Names used: DFPase; diisopropyl fluorophosphatase

Melzer, M.; Chen, J.C.; Heidenreich, A.; Gaeb, J.; Koller, M.; Kehe, K.; Blum, M.M. Reversed enantioselectivity of diisopropyl fluorophosphatase against organophosphorus nerve agents by rational design (2009), J. Am. Chem. Soc., 131, 17226-17232.
Organisms: Loligo vulgaris
Protein: Q7SIG4
Substrates and products: (R)-cyclosarin + H2O -> ?; (R)-sarin + H2O -> ?; (S)-cyclosarin + H2O -> ?; (S)-sarin + H2O -> ?; diisopropyl fluorophosphate + H2O -> diisopropyl phosphate + fluoride; soman + H2O -> ?
KM: 2.12 mM for diisopropyl fluorophosphate (mutant enzyme E37A/Y144A/R146A/T195M); 3.76 mM for diisopropyl fluorophosphate (wild type enzyme); 3.93 mM for diisopropyl fluorophosphate (mutant enzyme E37D/Y144A/R16A/T195M)
kcat: 211 s-1 for diisopropyl fluorophosphate (wild type enzyme); 291 s-1 for diisopropyl fluorophosphate (mutant enzyme E37A/Y144A/R146A/T195M); 376 s-1 for diisopropyl fluorophosphate (mutant enzyme E37D/Y144A/R16A/T195M)
kcat/KM: 17 mM-1 s-1 for (S)-cyclosarin (wild type enzyme); 24 mM-1 s-1 for (R)-sarin (mutant enzyme E37D/Y144A/R16A/T195M); 24 mM-1 s-1 for (S)-cyclosarin (mutant enzyme E37D/Y144A/R16A/T195M); 27 mM-1 s-1 for (R)-cyclosarin (mutant enzyme E37D/Y144A/R16A/T195M); 42 mM-1 s-1 for (S)-sarin (wild type enzyme); 45 mM-1 s-1 for (R)-sarin (mutant enzyme E37A/Y144A/R146A/T195M); 47 mM-1 s-1 for (R)-sarin (wild type enzyme); 56 mM-1 s-1 for diisopropyl fluorophosphate (wild type enzyme); 71 mM-1 s-1 for (S)-sarin (mutant enzyme E37D/Y144A/R16A/T195M); 96 mM-1 s-1 for diisopropyl fluorophosphate (mutant enzyme E37D/Y144A/R16A/T195M); 130 mM-1 s-1 for (R)-cyclosarin (mutant enzyme E37A/Y144A/R146A/T195M); 140 mM-1 s-1 for diisopropyl fluorophosphate (mutant enzyme E37A/Y144A/R146A/T195M); 230 mM-1 s-1 for (S)-sarin (mutant enzyme E37A/Y144A/R146A/T195M); 490 mM-1 s-1 for (S)-cyclosarin (mutant enzyme E37A/Y144A/R146A/T195M); 720 mM-1 s-1 for (R)-cyclosarin (wild type enzyme)
Variants: E37A/Y144A/R146A/T195M (the mutant shows increased turnover number and kcat/Km for diisopropyl fluorophosphate compared to the wild type enzyme); E37D/Y144A/R16A/T195M (the mutant shows increased turnover number and kcat/Km for diisopropyl fluorophosphate compared to the wild type enzyme)
Crystal structure: mutant enzymes are crystallized at room temperature by hanging drop vapor diffusion method, using 0.1 M Tris buffer pH 8.5, 2% tacsimate, 16% (w/v) PEG 3350 for mutant E37A/Y144A/R146A/T195M or 0.2 M KCl, 0.05 M HEPES buffer pH 7.5, 35% (w/v) pentaerythriol propoxylate for mutant E37D/Y144A/R16A/T195M
Cloning: expressed in Escherichia coli BL21 cells
Names used: DFPase; diisopropyl fluorophosphatase

Vyas, N.K.; Nickitenko, A.; Rastogi, V.K.; Shah, S.S.; Quiocho, F.A. Structural insights into the dual activities of the nerve agent degrading organophosphate anhydrolase/prolidase (2010), Biochemistry, 49, 547-559.
Organisms: Alteromonas sp., Alteromonas sp. JD6.5
Protein: pepQ (Q44238) [Alteromonas sp., Alteromonas sp. JD6.5]
Substrates and products: diisopropyl fluorophosphate + H2O -> diisopropyl phosphate + fluoride [Alteromonas sp., Alteromonas sp. JD6.5]; O-isopropylmethylphosphonofluoridate + H2O -> O-isopropylmethylphosphate + fluoride (i.e. sarin) [Alteromonas sp., Alteromonas sp. JD6.5]; O-pinacolyl methylphosphonofluoridate + H2O -> O-pinacolyl methylphosphate + fluoride (i.e. soman) [Alteromonas sp., Alteromonas sp. JD6.5]
Metals and ions: Mn2+ (the active site harbors the binuclear Mn2+ ions, three glycolate oxygens of the enzyme coordinate the two Mn2+ atoms. All the oxygens of the carboxylate side chains coordinate the Mn2+ ions in the more favorable syn configuration, binding structure analysis, detailed overview) [Alteromonas sp.]
Inhibitors (-): N,N'-diisopropyldiamidofluorophosphate (i.e. mipafox or DDFP. the inhibitor's hydrolysis product, N,N'-diisopropyldiamidophosphate, is present in the cocrystal structure and bound by coordinating the binuclear metals and forming hydrogen bonds and nonpolar interactions with active site residues. An unusual common feature of the binding of the two ligands is the involvement of only one oxygen atom of the glycolate carboxylate and the product DDP tetrahedral phosphate in bridging the two Mn2+ ions, binding structure analysis, detailed overview) [Alteromonas sp.]
Function: the OPAA structure is composed of two domains, amino and carboxy domains, with the latter exhibiting a pita bread architecture and harboring the active site with the binuclear Mn2+ ions. The native enzyme structure reveals the presence of a well-defined nonproteinaceous density in the active site, which might be due to a bound glycolate, which is isosteric with a glycine product. All three glycolate oxygens coordinate the two Mn2+ atoms [Alteromonas sp.]
Subunits: x * 58000, the enzyme OPAA structure is composed of two domains, a small N-terminal domain or N-domain, residue 1 to 160, and a large C-terminal domain or C-domain [Alteromonas sp.]
Molecular weight: 58000 Da (x * 58000, the enzyme OPAA structure is composed of two domains, a small N-terminal domain or N-domain, residue 1 to 160, and a large C-terminal domain or C-domain) [Alteromonas sp.]
Crystal structure: purified OPAA, in acetate buffer equilibrated in a reservoir solution containing a much greater concentration of acetate, 270 mM ammonium acetate and 60 mM sodium acetate, pH 4.6, X-ray structure determination and analysis at 2.7 A resolution for the enzyme with bound inhibitor N,N'-diisopropyldiamidophosphate, and at 2.3 A resolution for the native enzyme [Alteromonas sp.]
Names used: OPAA [Alteromonas sp.]; organophosphate anhydrolase/prolidase [Alteromonas sp.]

Chen, J.C.; Mustyakimov, M.; Schoenborn, B.P.; Langan, P.; Blum, M.M. Neutron structure and mechanistic studies of diisopropyl fluorophosphatase (DFPase) (2010), Acta Crystallogr. Sect. D, 66, 1131-1138.
Organisms: Loligo vulgaris
Natural substrates and products: diisopropyl fluorophosphate + H2O -> diisopropyl phosphate + fluoride; diisopropyl fluorophosphatase acts on a variety of organophosphorus compounds
Substrates and products: The enzyme also acts as Ca2+-dependent phosphotriesterase. The hydrolytic reaction catalyzed by DFPase leads to the formation of a phosphate or phosphonate and a fluoride ion, resulting in detoxification of the organophosphorus agent. Presence of a phosphoenzyme intermediate in the reaction mechanism, which involves direct nucleophilic attack by Asp229 on the substrate, but no metal-assisted water activation, overview
Metals and ions: Ca2+ (dependent on)
Function: physiological function (diisopropyl fluorophosphatase is a calcium-dependent phosphotriesterase that acts on a variety of highly toxic organophosphorus compounds, that act as inhibitors of acetylcholinesterase)
Variants: reengineering of DFPase through rational design to bind and productively orient the more toxic SP stereoisomers of the nerve agents sarin and cyclosarin, creating a modified enzyme with enhanced overall activity and significantly increased detoxification properties
Subunits: x * 35000
Molecular weight: 35000 Da (x * 35000)
Crystal structure: by vapour diffusion using a protein solution with 2 mM protein in 10 mM Tris, pH 7.5, 2 mM CaCl2, against a precipitation solution containing 11% PEG 4000 in 0.1 M MES, pH 6.5, at room temperature, X-ray diffraction structure determination and analysis at 2.2 A resolution. Comparison with structures of enzyme mutants, overview
Names used: DFPase; diisopropyl fluorophosphatase

Theriot, C.M.; Grunden, A.M. Hydrolysis of organophosphorus compounds by microbial enzymes (2011), Appl. Microbiol. Biotechnol., 89, 35-43.
Organisms: Alteromonas sp., Alteromonas sp. JD6.5, Pseudoalteromonas haloplanktis, Pseudoalteromonas undina, Brevundimonas diminuta, Flavobacterium sp.
Protein: gene opd [Brevundimonas diminuta, Flavobacterium sp.]
Natural substrates and products: the enzyme shows broad substrate specificity and is able to degrade organophosphorus compounds with P-O, P-CN, and P-F bonds and is the only enzyme known to cleave the P-S bond, which is characteristic of V-type nerve agents such as VX [Flavobacterium sp., Brevundimonas diminuta]
Substrates and products: coumaphos + H2O -> ? [Brevundimonas diminuta]; diazinon + H2O -> ? [Brevundimonas diminuta]; diisopropyl fluorophosphate + H2O -> diisopropyl phosphate + fluoride [Brevundimonas diminuta, Alteromonas sp., Alteromonas sp. JD6.5]; ethyl N,N-dimethylphosphoramidocyanidate + H2O -> ethyl N,N-dimethylphosphoramide + cyanide (i.e. tabun) [Brevundimonas diminuta]; fensulfothion + H2O -> ? [Brevundimonas diminuta]; methyl parathion + H2O -> ? [Brevundimonas diminuta]; OPH is able to degrade a broad list of some of the most toxic organophosphorous pesticides, such as paraoxon, and OP nerve agents including DFP, sarin, and soman [Brevundimonas diminuta]; the ability of OPAA to cleave both G-type nerve agents comes from the hydroxide ion in the metal center that facilitates nucleophilic attack on either the carbonyl oxygen of the phosphorus center of organophosphorus nerve agents. The enzyme also shows prolidase activity [Alteromonas sp., Pseudoalteromonas haloplanktis, Pseudoalteromonas undina, Alteromonas sp. JD6.5]; O-cyclohexyl methylphosphonofluoridate + H2O -> O-cyclohexyl methylphosphate + fluoride (i.e. cyclosarin) [Brevundimonas diminuta, Alteromonas sp., Alteromonas sp. JD6.5]; O-ethyl S-(2-diisopropylamino)ethyl methylphosphonothioate + H2O -> ? (an organophosphorous nerve agent) [Brevundimonas diminuta]; O-isopropylmethylphosphonofluoridate + H2O -> O-isopropylmethylphosphate + fluoride (i.e. sarin) [Brevundimonas diminuta, Alteromonas sp., Alteromonas sp. JD6.5]; O-pinacolyl methylphosphonofluoridate + H2O -> O-pinacolyl methylphosphate + fluoride (i.e. soman) [Brevundimonas diminuta, Alteromonas sp.]; paraoxon + H2O -> diethylphosphate + 4-nitrophenol [Brevundimonas diminuta, Alteromonas sp., Alteromonas sp. JD6.5]; parathion + H2O -> ? [Brevundimonas diminuta]
Metals and ions: Cd2+ (activates) [Flavobacterium sp., Brevundimonas diminuta]; Co2+ (activates) [Flavobacterium sp., Brevundimonas diminuta]; Mn2+ (activates) [Flavobacterium sp., Brevundimonas diminuta, Alteromonas sp., Pseudoalteromonas haloplanktis, Pseudoalteromonas undina]; activity is driven by a binuclear metal center in the C-terminal region [Flavobacterium sp., Brevundimonas diminuta, Alteromonas sp., Pseudoalteromonas haloplanktis, Pseudoalteromonas undina]; Ni2+ (activates) [Flavobacterium sp., Brevundimonas diminuta]; Zn2+ (required, best activating divalent cation) [Flavobacterium sp., Brevundimonas diminuta]
KM: 0.048 mM for diisopropyl fluorophosphate (pH not specified in the publication, temperature not specified in the publication) [Brevundimonas diminuta]; 0.058 mM for paraoxon (pH not specified in the publication, temperature not specified in the publication) [Brevundimonas diminuta]; 0.08 mM for methyl parathion (pH not specified in the publication, temperature not specified in the publication) [Brevundimonas diminuta]; 0.24 mM for parathion (pH not specified in the publication, temperature not specified in the publication) [Brevundimonas diminuta]; 0.39 mM for Coumaphos (pH not specified in the publication, temperature not specified in the publication) [Brevundimonas diminuta]; 0.43 mM for O-ethyl S-(2-diisopropylamino)ethyl methylphosphonothioate (pH not specified in the publication, temperature not specified in the publication) [Brevundimonas diminuta]; 0.45 mM for diazinon (pH not specified in the publication, temperature not specified in the publication) [Brevundimonas diminuta]; 0.46 mM for fensulfothion (pH not specified in the publication, temperature not specified in the publication) [Brevundimonas diminuta]; 0.5 mM for O-pinacolyl methylphosphonofluoridate (pH not specified in the publication, temperature not specified in the publication) [Brevundimonas diminuta]; 0.68 mM for O-cyclohexyl methylphosphonofluoridate (pH not specified in the publication, temperature not specified in the publication) [Alteromonas sp.]; 0.7 mM for O-isopropylmethylphosphonofluoridate (pH not specified in the publication, temperature not specified in the publication) [Brevundimonas diminuta]; 1.27 mM for paraoxon (pH not specified in the publication, temperature not specified in the publication) [Alteromonas sp.]; 1.57 mM for O-isopropylmethylphosphonofluoridate (pH not specified in the publication, temperature not specified in the publication) [Alteromonas sp.]; 2.48 mM for O-pinacolyl methylphosphonofluoridate (pH not specified in the publication, temperature not specified in the publication) [Alteromonas sp.]; 2.99 mM for diisopropyl fluorophosphate (pH not specified in the publication, temperature not specified in the publication) [Alteromonas sp.]
kcat: 0.3 s-1 for O-ethyl S-(2-diisopropylamino)ethyl methylphosphonothioate (pH not specified in the publication, temperature not specified in the publication) [Brevundimonas diminuta]; 5 s-1 for O-pinacolyl methylphosphonofluoridate (pH not specified in the publication, temperature not specified in the publication) [Brevundimonas diminuta]; 6.11 s-1 for paraoxon (pH not specified in the publication, temperature not specified in the publication) [Alteromonas sp.]; 56 s-1 for O-isopropylmethylphosphonofluoridate (pH not specified in the publication, temperature not specified in the publication) [Brevundimonas diminuta]; 67 s-1 for fensulfothion (pH not specified in the publication, temperature not specified in the publication) [Brevundimonas diminuta]; 151 s-1 for O-pinacolyl methylphosphonofluoridate (pH not specified in the publication, temperature not specified in the publication) [Alteromonas sp.]; 176 s-1 for diazinon (pH not specified in the publication, temperature not specified in the publication) [Brevundimonas diminuta]; 189 s-1 for methyl parathion (pH not specified in the publication, temperature not specified in the publication) [Brevundimonas diminuta]; 230 s-1 for diisopropyl fluorophosphate (pH not specified in the publication, temperature not specified in the publication) [Alteromonas sp.]; 442 s-1 for O-isopropylmethylphosphonofluoridate (pH not specified in the publication, temperature not specified in the publication) [Alteromonas sp.]; 465 s-1 for diisopropyl fluorophosphate (pH not specified in the publication, temperature not specified in the publication) [Brevundimonas diminuta]; 610 s-1 for Coumaphos (pH not specified in the publication, temperature not specified in the publication) [Brevundimonas diminuta]; 630 s-1 for parathion (pH not specified in the publication, temperature not specified in the publication) [Brevundimonas diminuta]; 652 s-1 for O-cyclohexyl methylphosphonofluoridate (pH not specified in the publication, temperature not specified in the publication) [Alteromonas sp.]; 3170 s-1 for paraoxon (pH not specified in the publication, temperature not specified in the publication) [Brevundimonas diminuta]
kcat/KM: 0.045 mM-1 s-1 for O-ethyl S-(2-diisopropylamino)ethyl methylphosphonothioate (pH not specified in the publication, temperature not specified in the publication) [Brevundimonas diminuta]; 10 mM-1 s-1 for O-pinacolyl methylphosphonofluoridate (pH not specified in the publication, temperature not specified in the publication) [Brevundimonas diminuta]; 61 mM-1 s-1 for O-pinacolyl methylphosphonofluoridate (pH not specified in the publication, temperature not specified in the publication) [Alteromonas sp.]; 77 mM-1 s-1 for diisopropyl fluorophosphate (pH not specified in the publication, temperature not specified in the publication) [Alteromonas sp.]; 80 mM-1 s-1 for O-isopropylmethylphosphonofluoridate (pH not specified in the publication, temperature not specified in the publication) [Brevundimonas diminuta]; 150 mM-1 s-1 for fensulfothion (pH not specified in the publication, temperature not specified in the publication) [Brevundimonas diminuta]; 282 mM-1 s-1 for O-isopropylmethylphosphonofluoridate (pH not specified in the publication, temperature not specified in the publication) [Alteromonas sp.]; 390 mM-1 s-1 for diazinon (pH not specified in the publication, temperature not specified in the publication) [Brevundimonas diminuta]; 959 mM-1 s-1 for O-cyclohexyl methylphosphonofluoridate (pH not specified in the publication, temperature not specified in the publication) [Alteromonas sp.]; 1600 mM-1 s-1 for Coumaphos (pH not specified in the publication, temperature not specified in the publication) [Brevundimonas diminuta]; 2400 mM-1 s-1 for methyl parathion (pH not specified in the publication, temperature not specified in the publication) [Brevundimonas diminuta]; 2600 mM-1 s-1 for parathion (pH not specified in the publication, temperature not specified in the publication) [Brevundimonas diminuta]; 9700 mM-1 s-1 for diisopropyl fluorophosphate (pH not specified in the publication, temperature not specified in the publication) [Brevundimonas diminuta]; 55000 mM-1 s-1 for paraoxon (pH not specified in the publication, temperature not specified in the publication) [Brevundimonas diminuta]
Function: organophosphorus hydrolase, OPH, contains a two-oxygen bridging mechanism in the active site suggesting subtle differences compared to organophosphorus acid anhydrolase, OPAA. OPAAs exhibit higher soman activities, whereas OPHs have higher activity against the organophosphorus pesticide paraoxon [Flavobacterium sp., Brevundimonas diminuta, Alteromonas sp., Pseudoalteromonas haloplanktis, Pseudoalteromonas undina]
Variants: H254R (the active site mutation results in increased activity with soman and VX) [Brevundimonas diminuta]; H275L (the active site mutation results in increased activity with soman and VX) [Brevundimonas diminuta]; H275V (the active site mutation results in increased activity with soman and VX) [Brevundimonas diminuta]
Subunits: homodimer (2 * 35000, OPH from displays the TIM barrel fold in the active site loaded with Zn2+, overview) [Brevundimonas diminuta]; tetramer (active enzyme) [Pseudoalteromonas haloplanktis, Pseudoalteromonas undina]; tetramer (active enzyme, OPAA/prolidase from Alteromonas sp. JD6.5 displays the pita bread fold in the C-terminal region which houses the active metal site loaded with Mn2+, overview) [Alteromonas sp.]
Molecular weight: 35000 Da (2 * 35000, OPH from displays the TIM barrel fold in the active site loaded with Zn2+, overview) [Brevundimonas diminuta]
Application: analysis (biosensors using immobilized recombinant Escherichia coli cells expressing OPH are being employed for identifying OP nerve agents) [Flavobacterium sp., Brevundimonas diminuta]; environmental protection (detoxification of nerve agent exposed environments) [Alteromonas sp., Pseudoalteromonas haloplanktis, Pseudoalteromonas undina]; environmental protection (to detoxify nerve agent exposed environments, a decontamination solution known as DS2 is being used in conjunction with bleach) [Flavobacterium sp., Brevundimonas diminuta]; medicine (OPH is also being used in medical applications as an antidote or a therapeutic in preventing organophosphorous poisoning) [Flavobacterium sp., Brevundimonas diminuta]; the OPH enzyme is incorporated successfully into fire-fighting foams for large-scale response cleanup studies of contaminated areas [Flavobacterium sp., Brevundimonas diminuta]
Names used: OPAA [Alteromonas sp., Pseudoalteromonas haloplanktis, Pseudoalteromonas undina]; OPH (OPH is a member of the amidohydrolase superfamily) [Flavobacterium sp., Brevundimonas diminuta]; organophosphorus acid anhydrolase [Alteromonas sp., Pseudoalteromonas haloplanktis, Pseudoalteromonas undina]; organophosphorus hydrolase [Flavobacterium sp., Brevundimonas diminuta]

Zhao, L.; Gattas-Asfura, K.M.; Xu, J.; Patel, R.A.; Dadlani, A.; Sillero-Mahinay, M.; Cushmore, M.; Rastogi, V.K.; Shah, S.S.; Leblanc, R.M. Organophosphorus acid anhydrolase bio-template for the synthesis of CdS quantum dots (2011), Chem. Commun. (Camb. ), 47, 7242-7244.
Organisms: Pseudomonas aeruginosa
Natural substrates and products: diisopropyl fluorophosphate + H2O -> diisopropyl phosphate + fluoride
Substrates and products: diisopropyl fluorophosphate + H2O -> diisopropyl phosphate + fluoride (binding analysis, overview)
Metals and ions: Cd2+ (activates); Mn2+ (binuclear Mn2+ active site)
Source tissue: commercial preparation
Variants: preparation of a direct conjugation of organophosphorus acid anhydrolase with CdS quantum dots via arrested precipitation within the enzyme matrix. The bio-conjugate not only retains enzyme conformational structure but also retains enzyme activity and is effective at detecting diisopropyl fluorophosphate at the micromolar level. Purification of the conjugates by gel filtration. Circular dichroism spectrometric and high resolution transmission electron microscope conjugate structure analysis, overview
Subunits: x * 58500
Molecular weight: 58500 Da (x * 58500)
pH optimum: 8.5 (assay at)
pI: 7.6
Names used: OPAA; organophosphorus acid anhydrolase

Wellert, S.; Tiersch, B.; Koetz, J.; Richardt, A.; Lapp, A.; Holderer, O.; Gaeb, J.; Blum, M.M.; Schulreich, C.; Stehle, R.; Hellweg, T. The DFPase from Loligo vulgaris in sugar surfactant-based bicontinuous microemulsions: structure, dynamics, and enzyme activity (2011), Eur. Biophys. J., 40, 761-774.
Organisms: Loligo vulgaris
Variants: preparation of bicontinuous microemulsions made of sugar surfactants as host systems for the DFPase. The microemulsion remains stable in the presence of the enzyme, scattering experiments. DFPase still has high activity in this complex reaction medium, overview
Crystal structure: hydrodynamic model calculations based on the DFPase crystal structure from the native state enzyme structure in solution by use of different scattering methods, i.e. small-angle neutron scattering, overview
Names used: DFPase; diisopropyl fluorophosphatase

Belinskaya, T.; Pattabiraman, N.; diTargiani, R.; Choi, M.; Saxena, A. Differences in amino acid residues in the binding pockets dictate substrate specificities of mouse senescence marker protein-30, human paraoxonase1, and squid diisopropylfluorophosphatase (2012), Biochim. Biophys. Acta, 1824, 701-710.
Organisms: Loligo vulgaris
Protein: Q7SIG4
Substrates and products: cyclosarin + H2O -> ?; diisopropyl fluorophosphate + H2O -> diisopropyl phosphate + fluoride; sarin + H2O -> ?; soman + H2O -> ?
Specific activity: 82 µmol/min/mg (substrate soman, pH 8.0, temperature not specified in the publication); 110 µmol/min/mg (substrate sarin, pH 8.0, temperature not specified in the publication); 198 µmol/min/mg (substrate cyclosarin, pH 8.0, temperature not specified in the publication); 225 µmol/min/mg (substrate diisopropyl fluorophosphate, pH 8.0, temperature not specified in the publication)
Crystal structure: homology modeling and docking of substrates. The two identical hydrophobic isopropyl groups in diisopropyl fluorophosphate bind to two different sub-pockets in the binding-site. Sub-pocket 1 is formed by residues P36, E37, I72, A74 and M90 while sub-pocket 2 is formed by F173, N175, T195, and W244

Wymore, T.; Field, M.J.; Langan, P.; Smith, J.C.; Parks, J.M. Hydrolysis of DFP and the nerve agent (S)-sarin by DFPase proceeds along two different reaction pathways: Implications for engineering bioscavengers (2014), J. Phys. Chem. B, 118, 4479-4489.
Organisms: Loligo vulgaris
Protein: Q7SIG4
Substrates and products: (S)-sarin + H2O -> ? (product: the calculated free energy barrier for hydrolysis of (S)-sarin by the mechanism for diiisopropyl fluorophosphate is highly unfavorable. Hydrolysis of (S)-sarin proceeds by a mechanism in which Asp229 could activate an intervening water molecule for nucleophilic attack on the substrate); diisopropyl fluorophosphate + H2O -> diisopropyl phosphate + fluoride (product: The mechanism for hydrolysis of diisopropyl fluorophosphate involves nucleophilic attack by Asp229 on phosphorus to form a pentavalent intermediate. P-F bond dissociation then yields a phosphoacyl enzyme intermediate in the rate-limiting step. A water molecule, coordinated to the catalytic Ca2+, donates a proton to Asp121 and then attacks the tetrahedral phosphoacyl intermediate to liberate the diisopropyl phosphate product)
Crystal structure: quantum mechanical/molecular mechanical umbrella sampling simulations. The mechanism for hydrolysis of diisopropyl fluorophosphate involves nucleophilic attack by Asp229 on phosphorus to form a pentavalent intermediate. P-F bond dissociation then yields a phosphoacyl enzyme intermediate in the rate-limiting step. A water molecule, coordinated to the catalytic Ca2+, donates a proton to Asp121 and then attacks the tetrahedral phosphoacyl intermediate to liberate the diisopropyl phosphate product. The calculated free energy barrier for hydrolysis of (S)-sarin by the same mechanism is highly unfavorable. Hydrolysis of (S)-sarin proceeds by a mechanism in which Asp229 could activate an intervening water molecule for nucleophilic attack on the substrate